Relations of Homo sapiens DPF2 in Comparative Toxicogenomics Database, through Pathway Commons

DPF2 is affected by FR900359 [PMID 37730182]; N(alpha)-methyl-L-tryptophan [PMID 31054353]; Salinomycin [PMID 19682730]; acrolein [PMID 32699268]; aflatoxin B1 [PMID 30157460]; alpha-pinene [PMID 32699268]; aristolochic acid A [PMID 33212167]; bisphenol A [PMID 25181051, 36232920]; caffeine [PMID 35688186]; cobalt dichloride [PMID 19320972]; cocaine [PMID 18000554]; coumarin [PMID 35688186]; dicrotophos [PMID 28302478]; ethyl methanesulfonate [PMID 23649840]; hexadecanoic acid [PMID 28073184]; methyl methanesulfonate [PMID 23649840]; ozone [PMID 32699268]; paracetamol [PMID 22230336]; quercetin [PMID 35688186]; urethane [PMID 28818685]; valproic acid [PMID 23179753, 25979313]; volatile organic compound [PMID 32699268].